Organism: Ectopseudomonas mendocina (strain ymp) (Pseudomonas mendocina)

Sub-pathway: chorismate from D-erythrose 4-phosphate and phosphoenolpyruvate
Step 2 of 7: 3-dehydroquinate synthase, gene aroB (Pmen_0548), UniProt A4XPQ2, EC 4.2.3.4
  7-phospho-2-dehydro-3-deoxy-D-arabino-heptonate = 3-dehydroquinate + phosphate [RHEA:21968]
  Cofactors: Co(2+), Zn(2+), NAD(+)
  Location: Cytoplasm
  Evidence for the pathway: by sequence model
Step 3 of 7: 3-dehydroquinate dehydratase, gene aroQ (Pmen_0715), UniProt A4XQ67, EC 4.2.1.10
  3-dehydroquinate = 3-dehydroshikimate + H2O [RHEA:21096]
  Evidence for the pathway: by sequence model
Step 4 of 7: Shikimate dehydrogenase (NADP(+)), gene aroE (Pmen_0061), UniProt A4XNB9, EC 1.1.1.25
  shikimate + NADP(+) = 3-dehydroshikimate + NADPH + H(+) [RHEA:17737]
  Function: Involved in the biosynthesis of the chorismate, which leads to the biosynthesis of aromatic amino acids. Catalyzes the reversible NADPH linked reduction of 3-dehydroshikimate (DHSA) to yield shikimate (SA).
  Evidence for the pathway: by sequence model
Step 7 of 7: Chorismate synthase, gene aroC (Pmen_1882), UniProt A4XTH9, EC 4.2.3.5
  5-O-(1-carboxyvinyl)-3-phosphoshikimate = chorismate + phosphate [RHEA:21020]
  Cofactors: FMNH2
  Evidence for the pathway: by sequence model

Pathway: chorismate biosynthesis (metabolic intermediate biosynthesis) in Ectopseudomonas mendocina (strain ymp) (Pseudomonas mendocina).
